A lipid-related gene of Rattus norvegicus (LIPID MAPS Proteome Database).

EC Number: 2.4.99.6
Summary: plays a role in the formation of terminal carbohydrate groups of glycolipids and glycoproteins [RGD, Feb 2006]
Catalytic Activity: CMP-N-acetylneuraminate + beta-D-galactosyl- (1->4)-N-acetyl-D-glucosaminyl-glycoprotein = CMP + alpha-N- acetylneuraminyl-(2->3)-beta-D-galactosyl-(1->4)-N-acetyl-D- glucosaminyl-glycoprotein.
Function: Catalyzes the formation of the NeuAc-alpha-2,3-Gal-beta- 1,4-GlcNAc-, NeuAc-alpha-2,3-Gal-beta-1,3-GlcNAc- or NeuAc-alpha- 2,3-Gal-beta-1,3-GalNAc- sequences found in terminal carbohydrate groups of glycoproteins and glycolipids. The highest activity is toward Gal-beta-1,3-GlcNAc and the lowest toward Gal-beta-1,3- GalNAc (By similarity)
Pathway: Protein modification; protein glycosylation.
Ptm: The soluble form derives from the membrane form by proteolytic processing.
Similarity: Belongs to the glycosyltransferase 29 family
Subcellular Location: Golgi apparatus, Golgi stack membrane; Single-pass type II membrane protein. Secreted. Note=Membrane- bound form in trans cisternae of Golgi. Secreted into the body fluid.
Tissue Specificity: Found in all tissues tested. High expression found in brain, liver, kidney, colon, heart and lung.
KEGG pathways: Glycosaminoglycan biosynthesis - keratan sulfate; Glycosphingolipid biosynthesis - lacto and neolacto series; Metabolic pathways; Other types of O-glycan biosynthesis
Reactome pathways: Asparagine N-linked glycosylation; Biosynthesis of the N-glycan precursor (dolichol lipid-linked oligosaccharide, LLO) and transfer to a nascent protein; Disease; Glycogen storage diseases; Glycosaminoglycan metabolism; Keratan sulfate biosynthesis; Keratan sulfate/keratin metabolism; Metabolism; Metabolism of carbohydrates; Metabolism of proteins; MPS I - Hurler syndrome; MPS II - Hunter syndrome; MPS IIIA - Sanfilippo syndrome A; MPS IIIB - Sanfilippo syndrome B; MPS IIIC - Sanfilippo syndrome C; MPS IIID - Sanfilippo syndrome D; MPS IV - Morquio syndrome A; MPS IV - Morquio syndrome B; MPS IX - Natowicz syndrome; MPS VII - Sly syndrome; MPS VI - Maroteaux-Lamy syndrome; Mucopolysaccharidoses; Myoclonic epilepsy of Lafora; O-linked glycosylation; O-linked glycosylation of mucins; Post-translational protein modification; Pre-NOTCH Expression and Processing; Pre-NOTCH Processing in Golgi; Sialic acid metabolism; Signaling by NOTCH; Signal Transduction; Synthesis of substrates in N-glycan biosythesis; Termination of O-glycan biosynthesis
GO function: N-acetyllactosaminide alpha-2,3-sialyltransferase activity (TAS)
GO process: protein glycosylation (IEA); sialylation (TAS)
GO component: extracellular region (IEA); integral component of Golgi membrane (IEA)
Domains: Glycosyl transferase, family 29; Sialyltransferase

This is St3gal3, ST3 beta-galactoside alpha-2,3-sialyltransferase 3 (Rattus norvegicus).